Curated chemical-gene interactions, Comparative Toxicogenomics Database
Organism: Danio rerio

The compound results in increased mutagenesis of gene:
- cct3 (PMID 15056614)

Compound: Trioxsalen (MeSH D014307)
